Acetyllycopsamine
KEGG compound C16751

[Properties]
  Formula: C17H27NO6
  Exact mass: 341.1838
  Mol weight: 341.40

[Classification]
  Phytochemical compounds > Alkaloids > Alkaloids derived from ornithine > Pyrrolizidine alkaloids

[Cross-references]
  CAS: 73544-48-6
  PubChem: 96023275
  ChEBI: 80703
  KNApSAcK: C00026164
  J-GLOBAL: J480.459G
